Organism: Aspergillus aculeatus ATCC 16872
Core enzymes: NRPS, PT (DMATS)

Genes, in cluster order
- adxA (ASPACDRAFT_46595; OJJ96433.1; 2066 aa, -): nonribosomal peptide synthetase AdxA
- adxB (ASPACDRAFT_46596; OJJ96434.1; 353 aa, +): short-chain dehydrogenase/reductase AdxB
- adxC (ASPACDRAFT_1890851; OJJ96435.1; 422 aa, -): DMATS-type prenyltransferase AdxC

References: PMID 29631395, doi:10.1021/acschembio.8b00024

The cluster makes acu-dioxomorpholine A (FunBGCs FBGC00623).